Relations of Homo sapiens SINHCAF in Comparative Toxicogenomics Database, through Pathway Commons
Gene-to-gene relations here were derived automatically, often by joining two papers through a shared chemical. They need not mean that one gene acts on the other.

SINHCAF has its expression controlled by NOG [PMID 27188386].
SINHCAF has its state changed by AQP7 [PMID 11972053, 32406909]; AQP9 [PMID 11972053, 19341753, 32406909]; AS3MT [PMID 28537708, 32406909]; CTSL [PMID 23968587, 32406909]; GSTO1 [PMID 16930657, 32406909]; PNP [PMID 12928150, 19248796, 32406909]; SLCO1B1 [PMID 16479312, 32406909].
SINHCAF is affected by 17beta-estradiol [PMID 31614463]; CGP 52608 [PMID 28238834]; Lactic Acid [PMID 30851411]; N(alpha)-methyl-L-tryptophan [PMID 31054353]; aflatoxin B1 [PMID 27153756]; arsenite(3-) [PMID 32406909]; benzo[a]pyrene [PMID 27901495, 32234424]; benzo[a]pyrene diol epoxide I [PMID 19150397]; bisphenol A [PMID 31601247]; butan-1-ol [PMID 29432896]; cadmium dichloride [PMID 26472689]; cisplatin [PMID 21858171]; copper(II) sulfate [PMID 19549813]; cyclosporin A [PMID 27989131]; dorsomorphin [PMID 27188386]; doxorubicin [PMID 29803840]; fulvestrant [PMID 31601247]; lead(0) [PMID 28903495]; leflunomide [PMID 28988120]; menadione [PMID 20044591]; paracetamol [PMID 21420995, 33387578]; phenylmercury acetate [PMID 26272509, 27188386]; piroxicam [PMID 21858171]; sunitinib [PMID 31533062]; temozolomide [PMID 31758290].
SINHCAF is affected by torcetrapib [PMID 23228038]; trichostatin A [PMID 24935251, 26272509, 27188386]; valproic acid [PMID 23179753, 24935251, 26272509, 27188386].
SINHCAF is in a complex with G3BP1; RORA.